One subsystem of Irani2015 - Genome-scale metabolic model of P.pastoris N-glycosylation (BioModels BIOMD0000001096), a genome-scale metabolic model of Komagataella pastoris: 80 reactions and 13 genes.

reaction | equation | compartment | EC | gene rule | PMID
(3R)-3-Hydroxybutanoyl-[acyl-carrier-protein] hydro-lyase | (3R)-3-Hydroxybutanoyl-[acyl-carrier protein]_C4H7O2SR -> H2O_H2O + But-2-enoyl-[acyl-carrier protein]_C4H5OSR | cytosol | - | PAS_chr1-4_0295 and PAS_chr1-1_0008 | -
Oleoyl-[acyl-carrier protein] hydrolase | H2O_H2O + Hexadecanoyl-[acp]_C16H31OSR -> Hexadecanoic acid_C16H32O2 + Acyl-carrier protein_HSR | cytosol | - | PAS_chr1-4_0295 and PAS_chr1-1_0008 | -
Palmitate:CoA ligase (AMP-forming) | ATP_C10H16N5O13P3 + CoA_C21H36N7O16P3S + Hexadecanoic acid_C16H32O2 -> Diphosphate_H4O7P2 + AMP_C10H14N5O7P + Palmitoyl-CoA_C37H66N7O17P3S | cytosol | - | (PAS_chr2-1_0785) or (PAS_chr4_0352) or (PAS_chr1-4_0080) | -
Palmitoyl-acp hydrolase | H2O_H2O + Palmitoyl-CoA_C37H66N7O17P3S -> CoA_C21H36N7O16P3S + Hexadecanoic acid_C16H32O2 | cytosol | - | PAS_chr2-2_0107 | -
Malonyl-CoA:[acyl-carrier-protein] S-malonyltransferase | Malonyl-CoA_C24H38N7O19P3S + Acyl-carrier protein_HSR <-> CoA_C21H36N7O16P3S + Malonyl-[acyl-carrier protein]_C3H3O3SR | cytosol | - | PAS_chr1-4_0295 and PAS_chr1-1_0008 | -
Palmitate:CoA ligase (AMP-forming) | ATP_C10H16N5O13P3 + CoA_C21H36N7O16P3S + Octadecanoic acid_C18H36O2 -> Diphosphate_H4O7P2 + AMP_C10H14N5O7P + Octadecanoyl-CoA | cytosol | - | (PAS_chr2-1_0785) or (PAS_chr4_0352) or (PAS_chr1-4_0080) | -
Palmitoleate:CoA ligase (AMP-forming) | ATP_C10H16N5O13P3 + CoA_C21H36N7O16P3S + (9Z)-hexadecenoic acid -> Diphosphate_H4O7P2 + AMP_C10H14N5O7P + (9Z)-hexadecenoyl-CoA | cytosol | - | - | -
Acyl-[acyl-carrier-protein]:malonyl-[acyl-carrier-protein] | Acetyl-[acyl-carrier protein]_C2H3OSR + Malonyl-[acyl-carrier protein]_C3H3O3SR -> CO2_CO2 + Acyl-carrier protein_HSR + Acetoacetyl-[acp]_C4H5O2SR | cytosol | - | PAS_chr1-4_0295 and PAS_chr1-1_0008 | -
acetyl-CoA:[acyl-carrier-protein] S-acetyltransferase | Acetyl-CoA_C23H38N7O17P3S + Acyl-carrier protein_HSR -> CoA_C21H36N7O16P3S + Acetyl-[acyl-carrier protein]_C2H3OSR | cytosol | - | PAS_chr1-4_0295 and PAS_chr1-1_0008 | -
tetradecanoyl-[acyl-carrier-protein] hydrolase | H2O_H2O + Tetradecanoyl-[acp]_C14H27OSR <-> Acyl-carrier protein_HSR + Tetradecanoic acid_C14H28O2 | cytosol | - | PAS_chr1-4_0295 and PAS_chr1-1_0008 | -
(3R)-3-Hydroxybutanoyl-[acyl-carrier protein]:NADP+ oxidoreductase | NADP+_C21H28N7O17P3 + (3R)-3-Hydroxybutanoyl-[acyl-carrier protein]_C4H7O2SR <-> H+_H + NADPH_C21H30N7O17P3 + Acetoacetyl-[acp]_C4H5O2SR | cytosol | - | PAS_chr1-4_0295 and PAS_chr1-1_0008 | -
(3R)-3-Hydroxyoctanoyl-[acyl-carrier-protein]:NADP+ oxidoreductase | NADP+_C21H28N7O17P3 + (3R)-3-Hydroxyoctanoyl-[acyl-carrier protein]_C8H15O2SR <-> H+_H + NADPH_C21H30N7O17P3 + 3-Oxooctanoyl-[acp]_C8H13O2SR | cytosol | - | PAS_chr1-4_0295 and PAS_chr1-1_0008 | -
(3R)-3-Hydroxypalmitoyl-[acyl-carrier-protein]:NADP+ oxidoreductase | NADP+_C21H28N7O17P3 + (3R)-3-Hydroxypalmitoyl-[acyl-carrier protein]_C16H31O2SR <-> H+_H + NADPH_C21H30N7O17P3 + 3-Oxohexadecanoyl-[acp]_C16H29O2SR | cytosol | - | PAS_chr1-4_0295 and PAS_chr1-1_0008 | -
(3R)-3-Hydroxytetradecanoyl-[acyl-carrier-protein]:NADP+ | NADP+_C21H28N7O17P3 + (3R)-3-Hydroxytetradecanoyl-[acyl-carrier protein]_C14H27O2SR <-> H+_H + NADPH_C21H30N7O17P3 + 3-Oxotetradecanoyl-[acp]_C14H25O2SR | cytosol | - | PAS_chr1-4_0295 and PAS_chr1-1_0008 | -
(3R)-3-Hydroxydodecanoyl-[acyl-carrier-protein]:NADP+ oxidoreductase | NADP+_C21H28N7O17P3 + (R)-3-Hydroxydodecanoyl-[acp]_C12H23O2SR <-> H+_H + NADPH_C21H30N7O17P3 + 3-Oxododecanoyl-[acp]_C12H21O2SR | cytosol | - | PAS_chr1-4_0295 and PAS_chr1-1_0008 | -
3-oxoacyl-[acyl-carrier-protein] reductase | H+_H + NADPH_C21H30N7O17P3 + 3-Oxostearoyl-[acp]_C18H33O2SR <-> NADP+_C21H28N7O17P3 + 3-Hydroxyoctadecanoyl-[acp]_C18H35O2SR | cytosol | - | PAS_chr1-4_0295 and PAS_chr1-1_0008 | -
3R-hydroxymyristoyl ACP dehydrase | 3-Hydroxyoctadecanoyl-[acp]_C18H35O2SR -> H2O_H2O + (2E)-Octadecenoyl-[acp]_C18H33OSR | cytosol | - | PAS_chr1-4_0295 and PAS_chr1-1_0008 | -
Dodecanoyl-[acyl-carrier-protein] hydrolase | H2O_H2O + Dodecanoyl-[acyl-carrier protein]_C12H23OSR -> Acyl-carrier protein_HSR + Dodecanoic acid_C12H24O2 | cytosol | - | PAS_chr1-4_0295 and PAS_chr1-1_0008 | -
oleoyl-[acyl-carrier-protein] hydrolase | H2O_H2O + Octadecanoyl-[acyl-carrier protein]_C18H35OSR -> Acyl-carrier protein_HSR + Octadecanoic acid_C18H36O2 | cytosol | - | PAS_chr1-4_0295 and PAS_chr1-1_0008 | -
enoyl-[acyl-carrier protein] reductase | H+_H + NADPH_C21H30N7O17P3 + (2E)-Octadecenoyl-[acp]_C18H33OSR <-> NADP+_C21H28N7O17P3 + Octadecanoyl-[acyl-carrier protein]_C18H35OSR | cytosol | - | PAS_chr1-4_0295 and PAS_chr1-1_0008 | -
(3R)-3-Hydroxydecanoyl-[acyl-carrier-protein]:NADP+ oxidoreductase | NADP+_C21H28N7O17P3 + (3R)-3-Hydroxydecanoyl-[acyl-carrier protein]_C10H19O2SR <-> NADPH_C21H30N7O17P3 + 3-Oxodecanoyl-[acp]_C10H17O2SR | cytosol | - | PAS_chr1-4_0295 and PAS_chr1-1_0008 | -
(3R)-3-Hydroxyhexanoyl-[acyl-carrier-protein]:NADP+ oxidoreductase | NADP+_C21H28N7O17P3 + (R)-3-Hydroxyhexanoyl-[acp]_C6H11O2SR <-> H+_H + NADPH_C21H30N7O17P3 + 3-Oxohexanoyl-[acp]_C6H9O2SR | cytosol | - | PAS_chr1-4_0295 and PAS_chr1-1_0008 | -
Dodecanoyl-[acyl-carrier protein] reductase | NADP+_C21H28N7O17P3 + Dodecanoyl-[acyl-carrier protein]_C12H23OSR <-> H+_H + NADPH_C21H30N7O17P3 + trans-Dodec-2-enoyl-[acp]_C12H21OSR | cytosol | - | PAS_chr1-4_0295 and PAS_chr1-1_0008 | -
Hexanoyl-[acyl-carrier protein] reductase | NADP+_C21H28N7O17P3 + Hexanoyl-[acp]_C6H11OSR <-> H+_H + NADPH_C21H30N7O17P3 + trans-Hex-2-enoyl-[acp]_C6H9OSR | cytosol | - | PAS_chr1-4_0295 and PAS_chr1-1_0008 | -
Octanoyl-[acyl-carrier protein] reductase | NADP+_C21H28N7O17P3 + Octanoyl-[acp]_C8H15OSR <-> H+_H + NADPH_C21H30N7O17P3 + trans-Oct-2-enoyl-[acp]_C8H13OSR | cytosol | - | PAS_chr1-4_0295 and PAS_chr1-1_0008 | -
Decanoyl-[acyl-carrier protein] reductase | NADP+_C21H28N7O17P3 + Decanoyl-[acp]_C10H19OSR <-> H+_H + NADPH_C21H30N7O17P3 + trans-Dec-2-enoyl-[acp]_C10H17OSR | cytosol | - | PAS_chr1-4_0295 and PAS_chr1-1_0008 | -
Tetradecanoyl-[acyl-carrier protein] reductase | NADP+_C21H28N7O17P3 + Tetradecanoyl-[acp]_C14H27OSR <-> H+_H + NADPH_C21H30N7O17P3 + trans-Tetradec-2-enoyl-[acp]_C14H25OSR | cytosol | - | PAS_chr1-4_0295 and PAS_chr1-1_0008 | -
Hexadecanoyl-[acyl-carrier protein]:malonyl-CoA | NADP+_C21H28N7O17P3 + Hexadecanoyl-[acp]_C16H31OSR <-> H+_H + NADPH_C21H30N7O17P3 + trans-Hexadec-2-enoyl-[acp]_C16H29OSR | cytosol | - | PAS_chr1-4_0295 and PAS_chr1-1_0008 | -
Butyryl-[acyl-carrier protein] reductase | NADP+_C21H28N7O17P3 + Butyryl-[acp]_C4H7OSR <-> H+_H + NADPH_C21H30N7O17P3 + But-2-enoyl-[acyl-carrier protein]_C4H5OSR | cytosol | - | PAS_chr1-4_0295 and PAS_chr1-1_0008 | -
dodecanoyl-[acyl-carrier-protein]:malonyl-[acyl-carrier-protein] | Malonyl-[acyl-carrier protein]_C3H3O3SR + Dodecanoyl-[acyl-carrier protein]_C12H23OSR -> CO2_CO2 + Acyl-carrier protein_HSR + 3-Oxotetradecanoyl-[acp]_C14H25O2SR | cytosol | - | PAS_chr1-4_0295 and PAS_chr1-1_0008 | -
butyryl-[acyl-carrier protein]:malonyl-[acyl-carrier-protein] | Malonyl-[acyl-carrier protein]_C3H3O3SR + Butyryl-[acp]_C4H7OSR -> CO2_CO2 + Acyl-carrier protein_HSR + 3-Oxohexanoyl-[acp]_C6H9O2SR | cytosol | - | PAS_chr1-4_0295 and PAS_chr1-1_0008 | -
hexanoyl-[acyl-carrier protein]:malonyl-[acyl-carrier-protein] | Malonyl-[acyl-carrier protein]_C3H3O3SR + Hexanoyl-[acp]_C6H11OSR -> CO2_CO2 + Acyl-carrier protein_HSR + 3-Oxooctanoyl-[acp]_C8H13O2SR | cytosol | - | PAS_chr1-4_0295 and PAS_chr1-1_0008 | -
Octanoyl-[acyl-carrier protein]:malonyl-[acyl-carrier-protein] | Malonyl-[acyl-carrier protein]_C3H3O3SR + Octanoyl-[acp]_C8H15OSR -> CO2_CO2 + Acyl-carrier protein_HSR + 3-Oxodecanoyl-[acp]_C10H17O2SR | cytosol | - | PAS_chr1-4_0295 and PAS_chr1-1_0008 | -
Decanoyl-[acyl-carrier protein]:malonyl-[acyl-carrier-protein] | Malonyl-[acyl-carrier protein]_C3H3O3SR + Decanoyl-[acp]_C10H19OSR -> CO2_CO2 + Acyl-carrier protein_HSR + 3-Oxododecanoyl-[acp]_C12H21O2SR | cytosol | - | PAS_chr1-4_0295 and PAS_chr1-1_0008 | -
Tetradecanoyl-[acyl-carrier protein]:malonyl-[acyl-carrier-protein] | Malonyl-[acyl-carrier protein]_C3H3O3SR + Tetradecanoyl-[acp]_C14H27OSR -> CO2_CO2 + Acyl-carrier protein_HSR + 3-Oxohexadecanoyl-[acp]_C16H29O2SR | cytosol | - | PAS_chr1-4_0295 and PAS_chr1-1_0008 | -
acyl-[acyl-carrier-protein]:malonyl-[acyl-carrier-protein] | Malonyl-[acyl-carrier protein]_C3H3O3SR + Hexadecanoyl-[acp]_C16H31OSR -> CO2_CO2 + Acyl-carrier protein_HSR + 3-Oxostearoyl-[acp]_C18H33O2SR | cytosol | - | PAS_chr1-4_0295 and PAS_chr1-1_0008 | -
(3R)-3-Hydroxybutanoyl-[acyl-carrier-protein] hydro-lyase | (3R)-3-Hydroxybutanoyl-[acyl-carrier protein]_C4H7O2SR -> H2O_H2O + But-2-enoyl-[acyl-carrier protein]_C4H5OSR | mitochondrion | - | PAS_chr3_0631 | -
Butyryl-[acyl-carrier protein] reductase | NADP+_C21H28N7O17P3 + Butyryl-[acp]_C4H7OSR <-> H+_H + NADPH_C21H30N7O17P3 + But-2-enoyl-[acyl-carrier protein]_C4H5OSR | mitochondrion | - | (PAS_chr4_0780) or (PAS_chr4_0311) | -
(3R)-3-Hydroxybutanoyl-[acyl-carrier protein]:NADP+ oxidoreductase | NADP+_C21H28N7O17P3 + (3R)-3-Hydroxybutanoyl-[acyl-carrier protein]_C4H7O2SR <-> H+_H + NADPH_C21H30N7O17P3 + Acetoacetyl-[acp]_C4H5O2SR | mitochondrion | - | (PAS_chr2-1_0520) or (PAS_chr2-1_0856) | -
(3R)-3-Hydroxydecanoyl-[acyl-carrier-protein]:NADP+ oxidoreductase | NADP+_C21H28N7O17P3 + (3R)-3-Hydroxydecanoyl-[acyl-carrier protein]_C10H19O2SR <-> NADPH_C21H30N7O17P3 + 3-Oxodecanoyl-[acp]_C10H17O2SR | mitochondrion | - | (PAS_chr2-1_0520) or (PAS_chr2-1_0856) | -
(3R)-3-Hydroxyoctanoyl-[acyl-carrier-protein]:NADP+ oxidoreductase | NADP+_C21H28N7O17P3 + (3R)-3-Hydroxyoctanoyl-[acyl-carrier protein]_C8H15O2SR <-> H+_H + NADPH_C21H30N7O17P3 + 3-Oxooctanoyl-[acp]_C8H13O2SR | mitochondrion | - | (PAS_chr2-1_0520) or (PAS_chr2-1_0856) | -
(3R)-3-Hydroxypalmitoyl-[acyl-carrier-protein]:NADP+ oxidoreductase | NADP+_C21H28N7O17P3 + (3R)-3-Hydroxypalmitoyl-[acyl-carrier protein]_C16H31O2SR <-> H+_H + NADPH_C21H30N7O17P3 + 3-Oxohexadecanoyl-[acp]_C16H29O2SR | mitochondrion | - | (PAS_chr2-1_0520) or (PAS_chr2-1_0856) | -
(3R)-3-Hydroxytetradecanoyl-[acyl-carrier-protein]:NADP+ | NADP+_C21H28N7O17P3 + (3R)-3-Hydroxytetradecanoyl-[acyl-carrier protein]_C14H27O2SR <-> H+_H + NADPH_C21H30N7O17P3 + 3-Oxotetradecanoyl-[acp]_C14H25O2SR | mitochondrion | - | (PAS_chr2-1_0520) or (PAS_chr2-1_0856) | -
(3R)-3-Hydroxyhexanoyl-[acyl-carrier-protein]:NADP+ oxidoreductase | NADP+_C21H28N7O17P3 + (R)-3-Hydroxyhexanoyl-[acp]_C6H11O2SR <-> H+_H + NADPH_C21H30N7O17P3 + 3-Oxohexanoyl-[acp]_C6H9O2SR | mitochondrion | - | (PAS_chr2-1_0520) or (PAS_chr2-1_0856) | -
(3R)-3-Hydroxydodecanoyl-[acyl-carrier-protein]:NADP+ oxidoreductase | NADP+_C21H28N7O17P3 + (R)-3-Hydroxydodecanoyl-[acp]_C12H23O2SR <-> H+_H + NADPH_C21H30N7O17P3 + 3-Oxododecanoyl-[acp]_C12H21O2SR | mitochondrion | - | (PAS_chr2-1_0520) or (PAS_chr2-1_0856) | -
3-oxoacyl-[acyl-carrier-protein] reductase | H+_H + NADPH_C21H30N7O17P3 + 3-Oxostearoyl-[acp]_C18H33O2SR <-> NADP+_C21H28N7O17P3 + 3-Hydroxyoctadecanoyl-[acp]_C18H35O2SR | mitochondrion | - | (PAS_chr2-1_0520) or (PAS_chr2-1_0856) | -
Dodecanoyl-[acyl-carrier protein] reductase | NADP+_C21H28N7O17P3 + Dodecanoyl-[acyl-carrier protein]_C12H23OSR <-> H+_H + NADPH_C21H30N7O17P3 + trans-Dodec-2-enoyl-[acp]_C12H21OSR | mitochondrion | - | (PAS_chr4_0780) or (PAS_chr4_0311) | -
Hexanoyl-[acyl-carrier protein] reductase | NADP+_C21H28N7O17P3 + Hexanoyl-[acp]_C6H11OSR <-> H+_H + NADPH_C21H30N7O17P3 + trans-Hex-2-enoyl-[acp]_C6H9OSR | mitochondrion | - | (PAS_chr4_0780) or (PAS_chr4_0311) | -
Octanoyl-[acyl-carrier protein] reductase | NADP+_C21H28N7O17P3 + Octanoyl-[acp]_C8H15OSR <-> H+_H + NADPH_C21H30N7O17P3 + trans-Oct-2-enoyl-[acp]_C8H13OSR | mitochondrion | - | (PAS_chr4_0780) or (PAS_chr4_0311) | -
Decanoyl-[acyl-carrier protein] reductase | NADP+_C21H28N7O17P3 + Decanoyl-[acp]_C10H19OSR <-> H+_H + NADPH_C21H30N7O17P3 + trans-Dec-2-enoyl-[acp]_C10H17OSR | mitochondrion | - | (PAS_chr4_0780) or (PAS_chr4_0311) | -
Tetradecanoyl-[acyl-carrier protein] reductase | NADP+_C21H28N7O17P3 + Tetradecanoyl-[acp]_C14H27OSR <-> H+_H + NADPH_C21H30N7O17P3 + trans-Tetradec-2-enoyl-[acp]_C14H25OSR | mitochondrion | - | (PAS_chr4_0780) or (PAS_chr4_0311) | -
Hexadecanoyl-[acyl-carrier protein] reductase | NADP+_C21H28N7O17P3 + Hexadecanoyl-[acp]_C16H31OSR <-> H+_H + NADPH_C21H30N7O17P3 + trans-Hexadec-2-enoyl-[acp]_C16H29OSR | mitochondrion | - | (PAS_chr4_0780) or (PAS_chr4_0311) | -
enoyl-[acyl-carrier protein] reductase | H+_H + NADPH_C21H30N7O17P3 + (2E)-Octadecenoyl-[acp]_C18H33OSR <-> NADP+_C21H28N7O17P3 + Octadecanoyl-[acyl-carrier protein]_C18H35OSR | mitochondrion | - | (PAS_chr4_0780) or (PAS_chr4_0311) | -
oleoyl-[acyl-carrier-protein] hydrolase | H2O_H2O + Octadecanoyl-[acyl-carrier protein]_C18H35OSR -> Acyl-carrier protein_HSR + Octadecanoic acid_C18H36O2 | mitochondrion | - | PAS_chr4_0511 | -
acetyl-CoA:[acyl-carrier-protein] S-acetyltransferase | Acetyl-CoA_C23H38N7O17P3S + Acyl-carrier protein_HSR -> CoA_C21H36N7O16P3S + Acetyl-[acyl-carrier protein]_C2H3OSR | mitochondrion | - | PAS_chr2-1_0224 | -
Malonyl-CoA:[acyl-carrier-protein] S-malonyltransferase | Malonyl-CoA_C24H38N7O19P3S + Acyl-carrier protein_HSR <-> CoA_C21H36N7O16P3S + Malonyl-[acyl-carrier protein]_C3H3O3SR | mitochondrion | - | PAS_chr2-1_0224 | -
Acyl-[acyl-carrier-protein]:malonyl-[acyl-carrier-protein] | Malonyl-[acyl-carrier protein]_C3H3O3SR + Acetyl-[acyl-carrier protein]_C2H3OSR -> CO2_CO2 + Acyl-carrier protein_HSR + Acetoacetyl-[acp]_C4H5O2SR | mitochondrion | - | PAS_chr4_0511 | -
dodecanoyl-[acyl-carrier-protein]:malonyl-[acyl-carrier-protein] | Malonyl-[acyl-carrier protein]_C3H3O3SR + Dodecanoyl-[acyl-carrier protein]_C12H23OSR -> CO2_CO2 + Acyl-carrier protein_HSR + 3-Oxotetradecanoyl-[acp]_C14H25O2SR | mitochondrion | - | PAS_chr4_0511 | -
butyryl-[acyl-carrier protein]:malonyl-[acyl-carrier-protein] | Malonyl-[acyl-carrier protein]_C3H3O3SR + Butyryl-[acp]_C4H7OSR -> CO2_CO2 + Acyl-carrier protein_HSR + 3-Oxohexanoyl-[acp]_C6H9O2SR | mitochondrion | - | PAS_chr4_0511 | -
hexanoyl-[acyl-carrier protein]:malonyl-[acyl-carrier-protein] | Malonyl-[acyl-carrier protein]_C3H3O3SR + Hexanoyl-[acp]_C6H11OSR -> CO2_CO2 + Acyl-carrier protein_HSR + 3-Oxooctanoyl-[acp]_C8H13O2SR | mitochondrion | - | PAS_chr4_0511 | -
Octanoyl-[acyl-carrier protein]:malonyl-[acyl-carrier-protein] | Malonyl-[acyl-carrier protein]_C3H3O3SR + Octanoyl-[acp]_C8H15OSR -> CO2_CO2 + Acyl-carrier protein_HSR + 3-Oxodecanoyl-[acp]_C10H17O2SR | mitochondrion | - | PAS_chr4_0511 | -
Decanoyl-[acyl-carrier protein]:malonyl-[acyl-carrier-protein] | Malonyl-[acyl-carrier protein]_C3H3O3SR + Decanoyl-[acp]_C10H19OSR -> CO2_CO2 + Acyl-carrier protein_HSR + 3-Oxododecanoyl-[acp]_C12H21O2SR | mitochondrion | - | PAS_chr4_0511 | -
Tetradecanoyl-[acyl-carrier protein]:malonyl-[acyl-carrier-protein] | Malonyl-[acyl-carrier protein]_C3H3O3SR + Tetradecanoyl-[acp]_C14H27OSR -> CO2_CO2 + Acyl-carrier protein_HSR + 3-Oxohexadecanoyl-[acp]_C16H29O2SR | mitochondrion | - | PAS_chr4_0511 | -
acyl-[acyl-carrier-protein]:malonyl-[acyl-carrier-protein] | Malonyl-[acyl-carrier protein]_C3H3O3SR + Hexadecanoyl-[acp]_C16H31OSR -> CO2_CO2 + Acyl-carrier protein_HSR + 3-Oxostearoyl-[acp]_C18H33O2SR | mitochondrion | - | PAS_chr4_0511 | -
3R-hydroxymyristoyl ACP dehydrase | 3-Hydroxyoctadecanoyl-[acp]_C18H35O2SR -> H2O_H2O + (2E)-Octadecenoyl-[acp]_C18H33OSR | mitochondrion | - | PAS_chr3_0631 | -
Oleoyl-[acyl-carrier protein] hydrolase | H2O_H2O + Hexadecanoyl-[acp]_C16H31OSR -> Acyl-carrier protein_HSR + Hexadecanoic acid_C16H32O2 | mitochondrion | - | - | -
Dodecanoyl-[acyl-carrier-protein] hydrolase | H2O_H2O + Dodecanoyl-[acyl-carrier protein]_C12H23OSR -> Acyl-carrier protein_HSR + Dodecanoic acid_C12H24O2 | mitochondrion | - | - | -
Tetradecanoyl-[acyl-carrier-protein] hydrolase | H2O_H2O + Tetradecanoyl-[acp]_C14H27OSR -> Acyl-carrier protein_HSR + Tetradecanoic acid_C14H28O2 | mitochondrion | - | - | -
(3R)-3-Hydroxybutanoyl-[acyl-carrier-protein] hydro-lyase | (3R)-3-Hydroxydecanoyl-[acyl-carrier protein]_C10H19O2SR -> H2O_H2O + trans-Dec-2-enoyl-[acp]_C10H17OSR | cytosol | - | PAS_chr1-4_0295 and PAS_chr1-1_0008 | -
(3R)-3-Hydroxybutanoyl-[acyl-carrier-protein] hydro-lyase | (3R)-3-Hydroxydecanoyl-[acyl-carrier protein]_C10H19O2SR -> H2O_H2O + trans-Dec-2-enoyl-[acp]_C10H17OSR | mitochondrion | - | PAS_chr3_0631 | -
(3R)-3-Hydroxybutanoyl-[acyl-carrier-protein] hydro-lyase | (3R)-3-Hydroxyoctanoyl-[acyl-carrier protein]_C8H15O2SR -> H2O_H2O + trans-Oct-2-enoyl-[acp]_C8H13OSR | cytosol | - | PAS_chr1-4_0295 and PAS_chr1-1_0008 | -
(3R)-3-Hydroxybutanoyl-[acyl-carrier-protein] hydro-lyase | (3R)-3-Hydroxyoctanoyl-[acyl-carrier protein]_C8H15O2SR -> H2O_H2O + trans-Oct-2-enoyl-[acp]_C8H13OSR | mitochondrion | - | PAS_chr3_0631 | -
(3R)-3-Hydroxypalmitoyl-[acyl-carrier-protein] hydro-lyase | (3R)-3-Hydroxypalmitoyl-[acyl-carrier protein]_C16H31O2SR -> H2O_H2O + trans-Hexadec-2-enoyl-[acp]_C16H29OSR | cytosol | - | PAS_chr1-4_0295 and PAS_chr1-1_0008 | -
(3R)-3-Hydroxypalmitoyl-[acyl-carrier-protein] hydro-lyase | (3R)-3-Hydroxypalmitoyl-[acyl-carrier protein]_C16H31O2SR -> H2O_H2O + trans-Hexadec-2-enoyl-[acp]_C16H29OSR | mitochondrion | - | PAS_chr3_0631 | -
(3R)-3-Hydroxypalmitoyl-[acyl-carrier-protein] hydro-lyase | (3R)-3-Hydroxytetradecanoyl-[acyl-carrier protein]_C14H27O2SR -> H2O_H2O + trans-Tetradec-2-enoyl-[acp]_C14H25OSR | cytosol | - | PAS_chr1-4_0295 and PAS_chr1-1_0008 | -
(3R)-3-Hydroxypalmitoyl-[acyl-carrier-protein] hydro-lyase | (3R)-3-Hydroxytetradecanoyl-[acyl-carrier protein]_C14H27O2SR -> H2O_H2O + trans-Tetradec-2-enoyl-[acp]_C14H25OSR | mitochondrion | - | PAS_chr3_0631 | -
(3R)-3-Hydroxybutanoyl-[acyl-carrier-protein] hydro-lyase | (R)-3-Hydroxyhexanoyl-[acp]_C6H11O2SR -> H2O_H2O + trans-Hex-2-enoyl-[acp]_C6H9OSR | cytosol | - | PAS_chr1-4_0295 and PAS_chr1-1_0008 | -
(3R)-3-Hydroxybutanoyl-[acyl-carrier-protein] hydro-lyase | (R)-3-Hydroxyhexanoyl-[acp]_C6H11O2SR -> H2O_H2O + trans-Hex-2-enoyl-[acp]_C6H9OSR | mitochondrion | - | PAS_chr3_0631 | -
(3R)-3-Hydroxybutanoyl-[acyl-carrier-protein] hydro-lyase | (R)-3-Hydroxydodecanoyl-[acp]_C12H23O2SR -> H2O_H2O + trans-Dodec-2-enoyl-[acp]_C12H21OSR | cytosol | - | PAS_chr1-4_0295 and PAS_chr1-1_0008 | -
(3R)-3-Hydroxybutanoyl-[acyl-carrier-protein] hydro-lyase | (R)-3-Hydroxydodecanoyl-[acp]_C12H23O2SR -> H2O_H2O + trans-Dodec-2-enoyl-[acp]_C12H21OSR | mitochondrion | - | PAS_chr3_0631 | -

Subsystem: Fatty acid biosynthesis